Pathway figure: NOD-like receptor signaling pathway and DEGs in NOD-like receptor signaling pathway from KEGG enrichment analysis of R
Paper: New insights into the Manila clam and PAMPs interaction based on RNA-seq analysis of clam through in vitro challenges with LPS, PGN, and poly(I:C). Kunyin Jiang, et al. BMC Genomics. 2020;21:531. PMC7430831, F6
Automatic matches of the figure's words to Homo sapiens gene names (unchecked): NOD1, NOD2, NLRX1, IRF3, IRF7, TRAF3, TBK1, MAVS

Caption: The NOD-like receptor signaling pathway and DEGs in NOD-like receptor signaling pathway from KEGG enrichment analysis of R. philippinarum in PGN challenge group. The red colored genes were the DEGs in NOD-like receptor signaling pathway
